Curated chemical-gene interactions, Comparative Toxicogenomics Database
Organism: Homo sapiens

Interactions in context:
- CYP1A2 protein results in decreased ethylation of the compound (PMID 9241656)
- Orphenadrine inhibits the reaction [CYP1A2 protein results in decreased ethylation of the compound] (PMID 9241656)
- CYP2B6 protein results in decreased ethylation of the compound (PMID 9241656)
- CYP2B6 protein results in increased metabolism of the compound (PMID 12464242, 23850985)
- [CYP2B6 protein results in increased metabolism of the compound] which results in increased chemical synthesis of 7-hydroxy-4-trifluoromethylcoumarin (PMID 23850985)
- CYP2B6 protein results in increased oxidation of the compound (PMID 21964418)
- Mephenytoin inhibits the reaction [CYP2B6 protein results in decreased ethylation of the compound] (PMID 9241656)
- Methoxychlor inhibits the reaction [CYP2B6 protein results in decreased ethylation of the compound] (PMID 9241656)
- Orphenadrine inhibits the reaction [CYP2B6 protein results in decreased ethylation of the compound] (PMID 9241656)
- perfluorooctane sulfonic acid inhibits the reaction [CYP2B6 protein results in increased oxidation of the compound] (PMID 21964418)
- Tranylcypromine inhibits the reaction [[CYP2B6 protein results in increased metabolism of the compound] which results in increased chemical synthesis of 7-hydroxy-4-trifluoromethylcoumarin] (PMID 23850985)
- CYP2C19 protein results in decreased ethylation of the compound (PMID 9241656)
- CYP2E1 protein results in decreased ethylation of the compound (PMID 9241656)
- Orphenadrine inhibits the reaction [CYP2E1 protein results in decreased ethylation of the compound] (PMID 9241656)

Compound: 7-ethoxy-4-trifluoromethylcoumarin (MeSH C056033)
